polymyxin resistance

Organism: Escherichia coli K-12 MG1655
Source: EcoCyc 27.1

Identifier: PWY0-1338
Synonyms: L-Ara4N-modified lipid A biosynthesis; 4-amino-4-deoxy-L-arabinose-modified lipid A biosynthesis
Pathway class: Antibiotic Resistance; Lipopolysaccharide Biosynthesis
Linked pathways: α-D-Kdo-(2→4)-α-D-Kdo-(2→6)-lipid A -> (Kdo)2-lipid A biosynthesis (E. coli)
Evidence: experimental
References: PMID 33411736, 33411745

Summary:
Polymyxins are antibiotics with a general structure consisting of a cyclic peptide with a long hydrophobic tail. They are produced by the Gram-positive bacterium Paenibacillus polymyxa and are selectively toxic for Gram-negative bacteria due to their specificity for the lipopolysaccharide molecules that exist within many Gram-negative outer membranes. Polymyxins disrupt the structure of the bacterial cell membrane by interacting with its phospholipids, and specifically with lipid A. Lipid A is negatively charged due to two phosphate groups, and the cationic polymyxin readily binds to it and induces cell death by permeabilizing the bacterial membrane.

Some Gram-negative bacteria, specifically Salmonella typhimurium and Escherichia coli, can become resistant to polymyxin by the modification of their lipid A structure via the attachment of 4-amino-4-deoxy-L-arabinopyranose (L-Ara4N) groups to one or more phosphate groups [PMID 17686460, 18467098, 19076233, 19767429, 21114395]. This addition causes an absolute increase in lipid A charge, thus lowering the affinity of positively charged polymyxins [PMID 18187325].

The modification of lipid A with 4-amino-4-deoxy-L-arabinopyranose (L-Ara4N) was first found in mutants of E. coli that are resistant to polymyxin [PMID 7565089, 11535605]. However, the pathway for the synthesis of L-Ara4N and its transport and attachment to lipid A has been studied mostly in Salmonella.

The pathway is well understood up to the formation of 4-deoxy-4-formamido-α-L-arabinopyranosyl ditrans,octacis-undecaprenyl phosphate (UDP-Ara4FN). All steps up to this intermediate occur in the cytoplasm. UDP-Ara4FN is deformylated and transferred from the inner to the outer bacterial membrane by mechanisms that are not fully understood, although ArnE(PmrM) and ArnF(PmrL) may have a role in the transportation of UDP-Ara4FN across the bacterial inner membrane [PMID 17928292]. Once in the periplasm, LAra4N is transferred to lipid A by ArnT(PmrK) [PMID 15939024, 12045108, 16226890].

The pathway is regulated by the BasSR Two-Component Signal Transduction System (pmrA/pmrB). basR is a response regulator that in its phosphorylated form can activate the genes that encode the proteins described in this pathway. Activation occurs either directly by Fe3+ ions [PMID 11051552], or by a second two component system, the PhoQP Two-Component Signal Transduction System, magnesium-dependent, which is activated by low Mg2+ concentration [PMID 9371451]. The two systems are linked in Salmonella by the polymyxin resistance protein, PmrD. The PhoP-activated PmrD protects the phosphorylated response regulator PmrA from dephosphorylation, and promotes the transcription of PmrA-activated genes responsible for polymyxin resistance [PMID 10775270]. However, in E. coli PmrD does not protect the phosphorylated basR. This may be the reason why E. coli fails to activate the pathway under low Mg2+ concentrations [PMID 10373459].

Reactions in order:
1. UDP-α-D-glucuronate + NAD+ => UDP-β-L-threo-pentapyranos-4-ulose + CO2 + NADH (EC 1.1.1.305; RXN0-1861)
   enzyme: UDP-glucuronate dehydrogenase, encoded by arnA (b2255); Km NAD+ 433 µM, UDP-α-D-glucuronate 623 µM, NAD+ 760 µM, UDP-α-D-glucuronate 86 µM; evidence: experimental, PMID 11706007, 15491143, 15809294, 15939024, 23072385. Note: The enzyme displays a strong NAD+-dependent cooperativity with a Hill coefficient of 1.7 [PMID 23072385].
2. UDP-β-L-threo-pentapyranos-4-ulose + L-glutamate <=> UDP-4-amino-4-deoxy-β-L-arabinopyranose + 2-oxoglutarate (EC 2.6.1.92, 2.6.1.87; RXN0-1863)
   enzyme: UDP-4-amino-4-deoxy-L-arabinose aminotransferase, encoded by arnB (b2253); cofactors: pyridoxal 5'-phosphate; evidence: experimental, PMID 12704196, 11706007. Note: ArnB activity can be assayed in both directions; the equilibrium constant in the direction of UDP-L-Ara4N formation is ~0.1, i.e. favoring UDP-L-Ara4O formation [PMID 12704196].
3. UDP-4-amino-4-deoxy-β-L-arabinopyranose + an N10-formyl-tetrahydrofolate => UDP-4-deoxy-4-formamido-β-L-arabinopyranose + a tetrahydrofolate-glutamate + H+ (EC 2.1.2.13; RXN0-1862)
   enzyme: UDP-4-amino-4-deoxy-L-arabinose formyltransferase, encoded by arnA (b2255); evidence: experimental, PMID 11706007, 15695810, 15807526
4. UDP-4-deoxy-4-formamido-β-L-arabinopyranose + di-trans,octa-cis-undecaprenyl phosphate => 4-deoxy-4-formamido-α-L-arabinopyranosyl ditrans,octacis-undecaprenyl phosphate + UDP (EC 2.4.2.53; RXN0-3521)
   enzyme: undecaprenyl-phosphate 4-deoxy-4-formamido-L-arabinose transferase, encoded by arnC (b2254); evidence: experimental, PMID 15695810
5. 4-deoxy-4-formamido-α-L-arabinopyranosyl ditrans,octacis-undecaprenyl phosphate + H2O => 4-amino-4-deoxy-α-L-arabinopyranosyl ditrans,octacis-undecaprenyl phosphate + formate (RXN0-5409)
   enzyme: undecaprenyl phosphate-α-L-ara4FN deformylase, encoded by arnD (b2256); evidence: author statement, PMID 15695810
6. α-D-Kdo-(2→4)-α-D-Kdo-(2→6)-lipid A + 4-amino-4-deoxy-α-L-arabinopyranosyl ditrans,octacis-undecaprenyl phosphate => 4'-α-L-Ara4N-α-Kdo-(2→4)-α-Kdo-(2→6)-[P4'-α-L-ara4N]-lipid A + di-trans,octa-cis-undecaprenyl phosphate (EC 2.4.2.43; RXN0-2001; location: periplasmic space (sensu Gram-negative Bacteria))
   enzyme: lipid IVA 4-amino-4-deoxy-L-arabinosyltransferase, encoded by arnT (b2257); evidence: computational, experimental, PMID 11535604, 17928292

Genes (5): arnA, arnB, arnC, arnD, arnT
